Caption: Diagram of a branch of the isoflavonoid biosynthesis pathway with its related DEGs and DAMs. DAMs are in bold black fonts. No significantly differentially accumulated metabolites are in black fonts, unidentified metabolites are in gray fonts, and the abbreviations of gene names are in italics. The log2Foldchange was colored using Cluster 3.0 (red for upregulated DEGs, green for downregulated DEGs, yellow for upregulated DAMs, blue for downregulated DAMs), and the vertical columns represent R12, R36, S12, S36, RS12 and RS36, from left to right. R12: R-12h-IN vs. R-12h-CK; R36: R-36h-IN vs. R-36h-CK; S12: S-12h-IN vs. S-12h-CK; S36: S-36h-IN vs. S-36h-CK; RS12: R-12h-CK vs. S-12h-CK; and RS36: R-36h-CK vs. S-36h-CK. IN, inoculated; CK, control check. A color bar is in the upper right corner. Abbreviations of gene names are listed in Supplementary Excel .
Paper: Metabolomics Analysis of Soybean Hypocotyls in Response to Phytophthora sojae Infection. Longming Zhu, et al. Front Plant Sci. 2018;9:1530. PMC6206292, FIGURE 7
Pathway figure: Diagram of a branch of the isoflavonoid biosynthesis pathway with its related DEGs and DAMs
